EPB41L2: innate immunity interactions
Curated in InnateDB. Organism: Homo sapiens.

- APP physically associates with EPB41L2 (physical association). protein array, PMID 21832049